Pathway figure: Molecular Mechanisms of Epigenetic Regulation, Inflammation, and Cell Death in ADPKD
Paper: Molecular Mechanisms of Epigenetic Regulation, Inflammation, and Cell Death in ADPKD. Ewud Agborbesong, et al. Front Mol Biosci. 2022;9:922428. PMC9277309, F3
Text mining of the figure suggests these Homo sapiens genes: FAS, TNF, BCL2

Caption: The molecular mechanism of apoptosis. Classic regulatory pathways of apoptosis include extrinsic pathway and intrinsic pathway. Intrinsic pathway is mitochondria dependent and regulated by BCL2 protein family which can influence the release of cytochrome C from the mitochondria. Cytochrome c can bind to the cytosolic protein Apaf-1 and promote the formation of an apoptosome to recruit and activate caspase-9, which in turn activates caspase-3 and leads to cell apoptosis. Extrinsic pathway is initiated by the transmission of death signals from the cell’s surface through the binding of ligands and the death receptors, resulting in the aggregation and recruitment of initiator caspases that subsequently activates executioner caspase 3, leading to apoptosis.
